MNXR202141: reaction in the MetaNetX namespace

Reaction: GDP + N-acetyl-beta-D-glucosamine 6-phosphate + H(+) = GTP + N-acetyl-D-glucosamine
Mass and charge balanced.
Compounds:
- GDP (MNXM1103285; chebi:58189), C10H12N5O11P2, charge -3, SMILES NC1=NC2=C(N=CN2[C@@H]2O[C@H](COP(=O)([O-])OP(=O)([O-])[O-])[C@@H](O)[C@H]2O)C(=O)N1
- N-acetyl-beta-D-glucosamine 6-phosphate (MNXM1364174; chebi:58826), C8H14NO9P, charge -2, SMILES CC(=O)N[C@@H]1[C@@H](O)[C@H](O)[C@@H](COP(=O)([O-])[O-])O[C@H]1O
- H(+) (MNXM1; mnx:PROTON), H, charge 1, SMILES [H+]
- GTP (MNXM1103553; chebi:37565), C10H12N5O14P3, charge -4, SMILES NC1=NC2=C(N=CN2[C@@H]2O[C@H](COP(=O)([O-])OP(=O)([O-])OP(=O)([O-])[O-])[C@@H](O)[C@H]2O)C(=O)N1
- N-acetyl-D-glucosamine (MNXM1105935; chebi:506227), C8H15NO6, charge 0, SMILES CC(=O)N[C@H]1C(O)O[C@H](CO)[C@@H](O)[C@@H]1O

The same reaction in each source database:
- Rhea 74647: N-acetyl-D-glucosamine + GTP = N-acetyl-D-glucosamine 6-phosphate + GDP + H(+)
